A KEGG ortholog group

[Reactions catalysed]
- Starch + H2O <=> Dextrin + Starch (R02108)
- Starch <=> Dextrin + Maltose (R02112)
- Maltodextrin + H2O <=> Maltose (R11262)

[Pathways]
- Starch and sucrose metabolism (map00500)
- Metabolic pathways (map01100)
- Biosynthesis of secondary metabolites (map01110)

[Functional classification]
- Enzymes > 3. Hydrolases > 3.2  Glycosylases > 3.2.1  Glycosidases, i.e. enzymes that hydrolyse O- and S-glycosyl compounds > 3.2.1.1  this ortholog

This ortholog is alpha-amylase.
KEGG ortholog K07405
EC: 3.2.1.1

[Cross-references]
- COG: COG1449
- GO: 0004556
- CAZy: GH57
